Automatic matches of the figure's words to Homo sapiens gene names (unchecked): FOXP3, STAT3, SGK1, GATA3
Automatic matches of the figure's words to Mus musculus gene names (unchecked): Foxp3, Stat3, Sgk1, Gata3

Caption: A schematic diagram of Bc-specific induction of regulatory T cells via suppression of mTOR signaling pathway. The intake of Bc probably suppresses mTOR (mTOR1 and mTOR2) activation that leads to decreased phosphorylation of p70S6K, 4E-BP1, STAT3, AKT (Ser473) and SGK1, as well as up-regulation of transcription factor FOXP3 and down-regulation of transcription factor GATA-3. These events, in turn, facilitate the induction of CD4+Foxp3+ Tregs and control of Th2-predominant and Th17 pro-inflammatory responses caused by ST.
Paper: Lactic acid bacteria-specific induction of CD4+Foxp3+T cells ameliorates shrimp tropomyosin-induced allergic response in mice via suppression of mTOR signaling. Linglin Fu, et al. Sci Rep. 2017;7:1987. PMC5434066, F8
Pathway figure: Schematic diagram of Bc-specific induction of regulatory T cells via suppression of mTOR signaling pathway
